Cadmium Chloride
Rattus, Comparative Toxicogenomics Database, MeSH D019256

Cadmium Chloride results in increased expression of mRNA:
- COL1A1, MT2A (PMID 15499971)

Interactions in context:
- zinc chloride inhibits the reaction [Cadmium Chloride results in increased expression of COL1A1 mRNA] (PMID 15499971)
